TRPV6
Organism: Homo sapiens
Protein name: Transient receptor potential cation channel subfamily V member 6

Ligands in cell-cell communication lists:
1. S100A10 (Protein S100-A10): listed by CellTalkDB, LIANA consensus, NicheNet v2; PMID 18187190
2. Calcitriol: listed by MetaLinksDB; metabolite activation; score 907
3. Heme: listed by MEBOCOST; metabolite transporter; PMID 27142151
4. KL (Klotho): listed by NicheNet v2